Econazole
organism not stated, Comparative Toxicogenomics Database, MeSH D004464

Econazole results in decreased activity of protein:
- TRPM2 (PMID 22036725)
